CGAS–STING pathway as a therapeutic target in inflammatory diseases
The cGAS–STING pathway as a therapeutic target in inflammatory diseases. Alexiane Decout, et al. Nat Rev Immunol. 2021 Apr 8 :1-22. PMC8029610, Fig. 2

a | Stimulator of interferon genes (STING) mediates inflammatory and antiviral cellular programmes by engaging the transcription factors interferon regulatory factor 3 (IRF3) and canonical NF-κB (RELA–p50). IRF3 activation is strictly controlled by TANK-binding kinase 1 (TBK1), which binds to the C-terminal tail (CTT) of STING through a conserved PLPLRT/SD binding motif to then phosphorylate Ser366 within the CTT (phospho-site). In certain cells, activation of NF-κB is less dependent on the CTT and TBK1. In addition, non-canonical NF-κB (RELB–p52) is activated downstream of STING and counteracts IRF3 and canonical NF-κB signalling. STING impacts cell survival and cellular proliferation in diverse ways and is associated with the induction of apoptosis, necroptosis, pyroptosis and cellular senescence. Both necroptosis and senescence can be triggered by STING-induced cytokines. Apoptosis induction can proceed through the upregulation of pro-apoptotic genes (PUMA, NOXA) or, alternatively, directly engage BAX and BAK at the mitochondrial membrane. STING-mediated lysosomal damage has been shown to activate NLRP3 inflammasome-dependent pyroptosis. b | Intercellular 2′3′ cyclic GMP–AMP (cGAMP) transfer can be mediated by connexin proteins that form gap junctions between neighbouring cells, which can be homotypic or heterotypic. Additionally, various cell types use the voltage-dependent anion channel (VDAC) composed of LRCC8 subunits to import and export cGAMP. In the extracellular space, cGAMP is subject to degradation by the enzyme ectonucleotide pyrophosphatase/phosphodiesterase family member 1 (ENPP1). Tumour cells have also been shown to export cGAMP whereas myeloid cells use SLC19A1 or P2XR7 to import cGAMP. Connexin channels also mediate heterotypic cellular cGAMP transfer. APC, antigen-presenting cell; cGAS, cyclic GMP–AMP synthase; IFN, interferon; ISG, interferon-stimulated gene.

Candidate Homo sapiens genes, from OCR of the figure and alias matching: IMPACT, CGAS, TBK1, IRF3, BAX, SLC19A1, ENPP1, APC
